Pseudogenes

Organism: Bacillus subtilis 168
Source: SubtiWiki functional category

Genes and their functions:
- appA/1 (BSU_11381): unknown
- appA/2 (BSU_11382): unknown
- rpmGC (new_2477758_2477958_c): replaces L33 under conditions of zinc depletion
- sfp/1 (BSU_03569): phosphopantetheinylates a serine residue in each of the seven peptidyl carrier protein domains of the first three subunits of surfactin synthetase (SrfAA-SrfAB-SrfAC) and AcpK
- sfp/2 (BSU_03570): phosphopantetheinylates a serine residue in each of the seven peptidyl carrier protein domains of the first three subunits of surfactin synthetase (SrfAA-SrfAB-SrfAC) and AcpK
- swrA (BSU_35230): control of degU activity
- swrAA/2 (BSU_35239): essential for swarming differentiation on solid surfaces
- trpC (BSU_22660): biosynthesis of tryptophan
- tuaA/1 (BSU_35609): biosynthesis of teichuronic acid
- tuaA/2 (BSU_35610): biosynthesis of teichuronic acid
- ydhU/1 (BSU_05890): unknown
- ydhU/2 (BSU_05899): unknown
- ydzS/1 (BSU_05343): unknown
- ydzS/2 (BSU_05344): unknown
- ydzT/1 (BSU_06033): unknown
- ydzT/2 (BSU_06034): unknown
- ydzT/3 (BSU_06036): unknown
- ydzT/4 (BSU_06037): unknown
- ydzT/5 (BSU_06038): unknown
- ydzV (BSU_06049): unknown
- ydzW/1 (BSU_06073): unknown
- ydzW/2 (BSU_06074): unknown
- ydzW/3 (BSU_06076): unknown
- ydzW/4 (BSU_06077): unknown
- ydzW/5 (BSU_06078): unknown
- ydzW/6 (BSU_06079): unknown
- ydzW/7 (BSU_06083): unknown
- yetI (BSU_07170): possible stressosome protein
- yezB (BSU_07180): possible stressosome protein
- ymfK/1 (BSU_16890): unknwon
- ymfK/2 (BSU_16900): unknown
- ymzE/1 (BSU_17266): unknown
- ymzE/2 (BSU_17267): unknown
- yoyK/1 (BSU_21598): unknown
- yoyK/2 (BSU_21599): unknown
- ypuC/1 (BSU_23329): unknown
- ypuC/2 (BSU_23330): unknown
- yqbN/1 (BSU_26039): unknown
- yqbN/2 (BSU_26040): unknown
- yrdD (BSU_26750): unknown
- yrdD/1 (BSU_26748): unknown
- yrdD/2 (BSU_26749): unknown
- yusY (BSU_32970): unknown
- yusY/1 (BSU_32960): unknown
- yvzE (BSU_35699): unknown
- yvzH (BSU_35679): unknown
- yvzI (BSU_35698): unknown
- yxiT (BSU_39030): unknown
- yxiT/1 (BSU_39029): unknown

Parent categories: Groups of genes
